ferrous-iron efflux pump FieF
KEGG ortholog K13283
Symbol: fieF

[Functional classification]
* KEGG Orthology (KO) > Brite Hierarchies > Protein families: signaling and cellular processes > Transporters
* Transporters > Other transporters > Electrochemical potential-driven transporters

[Genes in model organisms]
* Escherichia coli K-12 MG1655: fieF
* Pseudomonas aeruginosa PAO1: PA3963

[Cross-references]
* COG: COG0053
* TC: 2.A.4.7.1

[References]
* Grass G et al. FieF (YiiP) from Escherichia coli mediates decreased cellular accumulation of iron and relieves iron stress. Arch Microbiol 183:9-18 (2005) doi:10.1007/s00203-004-0739-4
* Wei Y and Fu D. Binding and transport of metal ions at the dimer interface of the Escherichia coli metal transporter YiiP. J Biol Chem 281:23492-502 (2006) doi:10.1074/jbc.M602254200
